A compound

Properties
  Formula: C3H5OR

Reactions
  2 Long-chain alcohol + Oxygen <=> 2 this compound + 2 H2O (R00041, EC 1.1.3.20)
  this compound + NAD+ + H2O <=> Long-chain carboxylate + NADH + H+ (R02039, EC 1.2.1.48)
  this compound + CoA + NADP+ <=> Long-chain acyl-CoA + NADPH + H+ (R02620, EC 1.2.1.50, 1.2.1.-)
  this compound <=> Alkane + CO (R09466, EC 4.1.99.5)
  this compound + Acyl-carrier protein + NAD+ <=> Long-chain acyl-[acyl-carrier protein] + NADH + H+ (R09484, EC 1.2.1.80)
  this compound + Acyl-carrier protein + NADP+ <=> Long-chain acyl-[acyl-carrier protein] + NADPH + H+ (R09485, EC 1.2.1.80)
  this compound + [Protein]-L-cysteine + NADP+ <=> [Protein]-S-(long-chain-acyl)-L-cysteine + NADPH + H+ (R10549, EC 1.2.1.50)
  this compound + Reduced FMN + Oxygen <=> Long-chain fatty acid + hn + FMN + H2O (R10551, EC 1.14.14.3)
  this compound <=> Primary alcohol (R13458)

Pathways
  Cutin, suberine and wax biosynthesis (map00073)
  Biosynthesis of secondary metabolites (map01110)

The compound described above: Long-chain aldehyde
KEGG compound C00609

Comment
  Generic compound in reaction hierarchy

Cross-references
  PubChem: 3884
